A drug

Efficacy:
  Diagnostic aid (blood pool imaging), Radioactive agent

Name of this drug: Technetium Tc 99m red blood cells (USP)
KEGG drug D06046

Products:
  ULTRATAG (Curium US LLC)

Comment:
  Component of UltraTag RBC kit (TN)
  Product: D06046<US>

Cross-references:
  PubChem: 47207704
